monocyclic monoterpene ketone monooxygenase
Rhea reaction RHEA:54880

Enzyme classification: EC 1.14.13.105, monocyclic monoterpene ketone monooxygenase
Equation: (4R,7R)-7-hydroxy-4-isopropenyl-7-methyloxepan-2-one = (3R)-3-isopropenyl-6-oxoheptanoate + H(+)
Participants:
- (4R,7R)-7-hydroxy-4-isopropenyl-7-methyloxepan-2-one: CHEBI:138597; formula C10H16O3, charge 0; SMILES C=C(C)[C@@H]1CC[C@](C)(O)OC(=O)C1
- (3R)-3-isopropenyl-6-oxoheptanoate: CHEBI:29001; formula C10H15O3, charge -1; SMILES C=C(C)[C@H](CCC(C)=O)CC(=O)[O-]
- H(+) [hydron]: CHEBI:15378; formula H, charge 1; SMILES [H+]
Reaction SMILES (left to right): C=C(C)[C@@H]1CC[C@](C)(O)OC(=O)C1>>C=C(C)[C@H](CCC(C)=O)CC(=O)[O-].[H+]
Status: approved, chemically balanced.
Cross-references: MetaCyc RXN-9417; KEGG R09392
Comment: RHEA:54880 part of RHEA:55012
Specific form of: 7-hydroxy-4-isopropenyl-7-methyloxepan-2-one = 3-isopropenyl-6-oxoheptanoate + H(+) (RHEA:32599)

Literature: PMID:10769172
